hangtaimycin, deoxyhangtaimycin biosynthetic gene cluster from Streptomyces spectabilis CPCC 200148 (MIBiG BGC0002810)

Organism: Streptomyces spectabilis CPCC 200148 (NCBI taxon 68270)
Biosynthetic class: NRPS, Type I; PKS
Locus: OQ368672.1, positions 1-76130. Evidence linking the locus to the compound: Heterologous expression
Annotation: completeness complete, quality questionable.

Compounds
hangtaimycin: C50H61N7O11, 935.4400 Da; SMILES COC(C)C(NC(=O)C(=C)NC(=O)\C=C\C=C\CCCC1=CC(=O)OC(C1)C(O)NC(=O)C(\C)=C\C(C)NC(=O)\C=C/C=C/C)C(=O)N1C(=O)[C@H](CC2=CNC3=C2C=CC=C3)N(C)C(=O)\C1=C\C; structure evidence: NMR; database ids pubchem:139589388
deoxyhangtaimycin: C50H61N7O10, 919.4500 Da; SMILES COC(C)C(NC(=O)C(=C)NC(=O)\C=C\C=C\CCCC1=CC(=O)OC(CNC(=O)C(\C)=C\C(C)NC(=O)\C=C/C=C/C)C1)C(=O)N1C(=O)[C@H](CC2=CNC3=C2C=CC=C3)N(C)C(=O)\C1=C\C; structure evidence: NMR

Genes, in cluster order
htm1 (WJJ09219.1; 4777 aa, + strand): polyketide synthase. predicted role: biosynthetic; domain order GNAT - PP-binding - PKS_KS(Trans-AT-KS) - Trans-AT_docking - PKS_DH2 - PKS_KR - PKS_PP - PKS_KS(Trans-AT-KS) - Trans-AT_docking - PKS_KR - PP-binding - PKS_KS(Trans-AT-KS) - PKS_DH - ACP - PKS_KS(Trans-AT-KS) - Trans-AT_docking - ACP
htm2 (WJJ09220.1; 7389 aa, + strand): polyketide synthase/non-ribosomal peptide synthase. predicted role: biosynthetic; domain order Condensation_LCL - AMP-binding - PP-binding - PKS_KS(Trans-AT-KS) - Trans-AT_docking - PKS_DH2 - PKS_KR - cMT - PP-binding - PKS_PP - PKS_KS(Trans-AT-KS) - Trans-AT_docking - ACP - Condensation_LCL - AMP-binding - PCP - PKS_KS(Trans-AT-KS) - Trans-AT_docking - PKS_KR - PKS_PP - PKS_KS(Trans-AT-KS) - Trans-AT_docking
htm3 (WJJ09221.1; 4715 aa, + strand): polyketide synthase. predicted role: biosynthetic; domain order PKS_PP - ACP_beta - ACP_beta - PKS_KS(Trans-AT-KS) - Trans-AT_docking - PKS_KR - PKS_PP - PKS_PP - PKS_KS(Trans-AT-KS) - Trans-AT_docking - PKS_DH2 - PKS_PP - PKS_KS(Trans-AT-KS) - Trans-AT_docking - PKS_KR - PKS_PP - PKS_KS(Trans-AT-KS) - Trans-AT_docking - PP-binding
htm4 (WJJ09222.1; 2548 aa, + strand): non-ribosomal peptide synthase. predicted role: biosynthetic; domain order Condensation_LCL - AMP-binding - PCP - Condensation_Dual - AMP-binding - PCP
htm5 (WJJ09223.1; 3095 aa, + strand): non-ribosomal peptide synthase. predicted role: biosynthetic; domain order Condensation_LCL - AMP-binding - PCP - Condensation_Dual - AMP-binding - nMT - PCP - Condensation_LCL
htm6 (WJJ09224.1; 108 aa, + strand): acyl carrier protein. predicted role: biosynthetic, additional; domain order PP-binding
htm7 (WJJ09225.1; 407 aa, + strand): ketosynthase. predicted role: biosynthetic; domain order PKS_KS(Enediyne-KS)
htm8 (WJJ09226.1; 430 aa, + strand): hydroxymethylglutaryl-CoA synthase. predicted role: biosynthetic; domains Chal_sti_synt_N
htm9 (WJJ09227.1; 786 aa, + strand): enoyl-CoA hydratase. predicted role: biosynthetic, additional; domain order ECH
htm10 (WJJ09228.1; 647 aa, + strand): acyltransferase. predicted role: biosynthetic, additional; domain order PKS_AT - PKS_AT
htm11 (WJJ09229.1; 411 aa, - strand): cytochrome P450. predicted role: biosynthetic, additional; domains p450

References: doi:10.1021/acs.orglett.2c00242, doi:10.1038/ja.2016.29